Gjc3 (MGI:MGI:2153041)
Organism: Mus musculus
Type: Gene Ontology causal activity model

Annotated activities:
- Gjc3 has gap junction channel activity [PMID 11501764]
- Gjc3 has identical protein binding; input Gjc3 [PMID 20578039]
- Gjc3 acts causally upstream of or within cell-cell signaling [PMID 11501764]
- Gjc3 acts causally upstream of or within sensory perception of sound [PMID 16481432]
- Gjc3 acts causally upstream of or within myelination [PMID 16481432]
Other statements:
- Gjc3 (located in gap junction) [PMID 11501764]
- Gjc3 (located in myelin sheath) [PMID 16481432]